HNRNPM (Homo sapiens): relations recorded in PhosphoSitePlus

HNRNPM has its phosphorylation controlled by CHEK1 [PMID 18669648, 19691289, 20164059, 20860994, 21406692, 21712546 and 10 more].